Ketone bodies synthesis and degradation
Organism: Bos taurus. WikiPathways WP1015.
This pathway was inferred from Homo sapiens pathway WP311 with a 100.0% conversion rate.
Classified as: ketone bodies degradation pathway; ketone bodies metabolic pathway; ketone bodies biosynthetic pathway

Ketone bodies are three water-soluble compounds that are produced as by-products when fatty acids are broken down for energy in the liver and kidney. They are used as a source of energy in the heart and brain. In the brain, they are a vital source of energy during fasting.

Source: Wikipedia

Steps of the pathway (the order is not curated; it follows the arrows of the diagram):
1. [Fatty Acid beta-oxidation] leads to Acetyl-CoA (dashed line)
2. [Sterol biosynthesis] <-> 3-Hydroxy-3-methylglutaryl-CoA (dashed line)
3. 3-Hydroxy-3-methylglutaryl-CoA leads to Acetoacetate (catalysed by HMGCL)
4. 3-Hydroxy-3-methylglutaryl-CoA leads to Acetyl-CoA (catalysed by HMGCL)
5. Acetoacetate <-> 3-Hydroxy-butyrate (catalysed by BDH1)
6. Acetoacetate <-> Acetoacetyl-CoA (catalysed by OXCT1)
7. Acetoacetyl-CoA leads to Acetyl-CoA (catalysed by ACAT1)
8. Acetoacetyl-CoA leads to 3-Hydroxy-3-methylglutaryl-CoA (also taking part, side not shown in the drawing: Acetyl-CoA)
9. Acetoacetyl-CoA leads to [Fatty Acid metabolism] (dashed line)
10. [Glycolysis] leads to Acetyl-CoA (dashed line)
11. [Pyruvate metabolism] leads to Acetoacetyl-CoA (dashed line)

Gene products (5): HMGCL, ACAT1, HMGCS2, OXCT1, BDH1

Small molecules: Acetyl-CoA (CAS 72-89-9), Acetoacetyl-CoA (CAS 1420-36-6), 3-Hydroxy-butyrate (PubChem-compound 441), Acetoacetate (PubChem-compound 6971017), 3-Hydroxy-3-methylglutaryl-CoA (CAS 1553-55-5)

Linked pathways: Pyruvate metabolism; Fatty Acid metabolism; Fatty Acid beta-oxidation; Glycolysis; Sterol biosynthesis
Diagram labels: (HMG-CoA cycle); * pathway-regulated enzymes: HMG-CoA synthase, mt
References:
- Fukao T et al. . PMID 14769483